Organism: Bradyrhizobium sp. (strain BTAi1 / ATCC BAA-1182)

Sub-pathway: protoheme from protoporphyrin-IX
Step 1 of 1: Ferrochelatase, gene hemH (BBta_1357), UniProt A5EBP8, EC 4.98.1.1
  heme b + 2 H(+) = protoporphyrin IX + Fe(2+) [RHEA:22584]
  Location: Cytoplasm
  Function: Catalyzes the ferrous insertion into protoporphyrin IX.
  Evidence for the pathway: by sequence model

Pathway: protoheme biosynthesis (porphyrin-containing compound metabolism) in Bradyrhizobium sp. (strain BTAi1 / ATCC BAA-1182).
